BioModels MODEL0403888565: Nutsch2005_phototaxis_noncyc_spontaneous (part 3 of 6)

Publication: PMID 17708428

A quantitative model of the switch cycle of an archaeal flagellar motor and its sensory control, Nutsch et al, Biophys. J. 2005 ( 16192281 ) and del Rosario et al, IET Syst. Biol. 2007 17708428 . This is the non-cyclic model for spontaneous simulations used in creating Figure 5C of del Rosario 2007. The value plotted in the figure is ks*A_43(t)/max(ks*A_43(t)), where ks is a model parameter. In the figure, the asymmetric model with 10% and 50% increase in parameter R_cw are compared with data for spontaneous, repellent and attractant stimuli.
There are 5 SBML models provided:
spontaneous simulations (all light parameters Iuv, Ibl and Ior are zero)
repellent dark (sensor via SRII but with Ibl = 0)
repellent light (sensor via SRII)
attractant dark (sensor via SRI but with Iuv=Ior=0)
attractant light (sensor via SRI)
The 5 SBML files are "symmetric" models since the parameters in the clockwise and counter-clockwise directions are equal. For the asymmetric simulations in Figure 5c, parameter R_cw must be increased 10% and 50%.
We provide the following Matlab code to plot figure 5c using the Systems Biology Toolbox:
---- begining of Matlab code
myodeoptions = odeset('AbsTol', 1e-10, 'RelTol', 1e-8);
dark1 = linspace(0, 2, 1000);
lighton = linspace(2, 2+0.02, 100);
dark2 = linspace(2+0.02, 60, 1000)
%for spontaneous, no need to separate since all dark
tspan = [dark1,lighton(2:end),dark2(2:end)];
sbmodspont = SBmodel('Nutsch2005_phototaxis_noncyc_spont.xml');
sbmodrepdark = SBmodel('Nutsch2005_phototaxis_noncyc_rep_dark.xml');
sbmodreplight = SBmodel('Nutsch2005_phototaxis_noncyc_rep_light.xml');
sbmodattdark = SBmodel('Nutsch2005_phototaxis_noncyc_att_dark.xml');
sbmodattlight = SBmodel('Nutsch2005_phototaxis_noncyc_att_light.xml');
R_cw_nominal = SBparameters(sbmodspont, 'R_cw');
R_cw_10inc = R_cw_nominal + 0.1*R_cw_nominal;
R_cw_50inc = R_cw_nominal + 0.5*R_cw_nominal;
sbmodspont10 = SBparameters(sbmodspont, 'R_cw', R_cw_10inc);
sbmodspont50 = SBparameters(sbmodspont, 'R_cw', R_cw_50inc);
clear sbmodspont
sbmodrepdark10 = SBparameters(sbmodrepdark, 'R_cw', R_cw_10inc);
sbmodreplight10 = SBparameters(sbmodreplight, 'R_cw', R_cw_10inc);
sbmodrepdark50 = SBparameters(sbmodrepdark, 'R_cw', R_cw_50inc);
sbmodreplight50 = SBparameters(sbmodreplight, 'R_cw', R_cw_50inc);
clear sbmodrepdark sbmodreplight
sbmodattdark10 = SBparameters(sbmodattdark, 'R_cw', R_cw_10inc);
sbmodattlight10 = SBparameters(sbmodattlight, 'R_cw', R_cw_10inc);
sbmodattdark50 = SBparameters(sbmodattdark, 'R_cw', R_cw_50inc);
sbmodattlight50 = SBparameters(sbmodattlight, 'R_cw', R_cw_50inc);
clear sbmodattdark sbmodattlight
%Asymmetric Spontaneous Simulations, 10% increase in parameter R_cw
sboutput_spont_Rcw10 = SBsimulate(sbmodspont10, 'ode15s', tspan, [], myodeoptions);
%Asymmetric Spontaneous Simulations, 50% increase in parameter R_cw
sboutput_spont_Rcw50 = SBsimulate(sbmodspont50, 'ode15s', tspan, [], myodeoptions);
%Asymmetric Repellent Simulations, 10% increase in parameter R_cw
sboutput_rep_dark1_Rcw10 = SBsimulate(sbmodrepdark10, 'ode15s', dark1, [], myodeoptions);
initcondafterdark1 = sboutput_rep_dark1_Rcw10.statevalues(end,:);
sboutput_rep_light_Rcw10 = SBsimulate(sbmodreplight10, 'ode15s', lighton, initcondafterdark1, myodeoptions);
initcondafterlight = sboutput_rep_light_Rcw10.statevalues(end,:);
sboutput_rep_dark2_Rcw10 = SBsimulate(sbmodrepdark10, 'ode15s', dark2, initcondafterlight, myodeoptions);
%Asymmetric Repellent Simulations, 50% increase in parmaeter R_cw
sboutput_rep_dark1_Rcw50 = SBsimulate(sbmodrepdark50, 'ode15s', dark1, [], myodeoptions);
initcondafterdark1 = sboutput_rep_dark1_Rcw50.statevalues(end,:);
sboutput_rep_light_Rcw50 = SBsimulate(sbmodreplight50, 'ode15s', lighton, initcondafterdark1, myodeoptions);
initcondafterlight = sboutput_rep_light_Rcw50.statevalues(end,:);
sboutput_rep_dark2_Rcw50 = SBsimulate(sbmodrepdark50, 'ode15s', dark2, initcondafterlight, myodeoptions);
%Asymmetric Attractant Simulations, 10% increase in parameter R_cw
sboutput_att_dark1_Rcw10 = SBsimulate(sbmodattdark10, 'ode15s', dark1, [], myodeoptions);
initcondafterdark1 = sboutput_att_dark1_Rcw10.statevalues(end,:);
sboutput_att_light_Rcw10 = SBsimulate(sbmodattlight10, 'ode15s', lighton, initcondafterdark1, myodeoptions);
initcondafterlight = sboutput_att_light_Rcw10.statevalues(end,:);
sboutput_att_dark2_Rcw10 = SBsimulate(sbmodattdark10, 'ode15s', dark2, initcondafterlight, myodeoptions);
%Asymmetric Attractant Simulations, 50% increase in parameter R_cw
sboutput_att_dark1_Rcw50 = SBsimulate(sbmodattdark50, 'ode15s', dark1, [], myodeoptions);
initcondafterdark1 = sboutput_att_dark1_Rcw50.statevalues(end,:);
sboutput_att_light_Rcw50 = SBsimulate(sbmodattlight50, 'ode15s', lighton, initcondafterdark1, myodeoptions);
initcondafterlight = sboutput_att_light_Rcw50.statevalues(end,:);
sboutput_att_dark2_Rcw50 = SBsimulate(sbmodattdark50, 'ode15s', dark2, initcondafterlight, myodeoptions);
A44cwindex = stateindexSB(sbmodspont10, 'A_cw43');
A44ccwindex = stateindexSB(sbmodspont10, 'A_ccw43');
ks_cw = SBparameters(sbmodspont10, 'ks_cw');
ks_cc = SBparameters(sbmodspont10, 'ks_cc');
yfig5cspontRcw10 = (sboutput_spont_Rcw10.statevalues(:, A44cwindex)*ks_cw + sboutput_spont_Rcw10.statevalues(:, A44ccwindex)*ks_cc) / ...
max(sboutput_spont_Rcw10.statevalues(:, A44cwindex)*ks_cw + sboutput_spont_Rcw10.statevalues(:, A44ccwindex)*ks_cc);
yfig5cspontRcw50 = (sboutput_spont_Rcw50.statevalues(:, A44cwindex)*ks_cw + sboutput_spont_Rcw50.statevalues(:, A44ccwindex)*ks_cc) / ...
max(sboutput_spont_Rcw50.statevalues(:, A44cwindex)*ks_cw + sboutput_spont_Rcw50.statevalues(:, A44ccwindex)*ks_cc);
A44cwindex = stateindexSB(sbmodrepdark10, 'A_cw43');
A44ccwindex = stateindexSB(sbmodrepdark10, 'A_ccw43');
ks_cw = SBparameters(sbmodrepdark10, 'ks_cw');
ks_cc = SBparameters(sbmodrepdark10, 'ks_cc');
tfig5crepRcw10 = [sboutput_rep_dark1_Rcw10.time(:)', sboutput_rep_light_Rcw10.time(:)', sboutput_rep_dark2_Rcw10.time(:)'];
A44cwrepRcw10 = [sboutput_rep_dark1_Rcw10.statevalues(:, A44cwindex);
sboutput_rep_light_Rcw10.statevalues(:, A44cwindex);
sboutput_rep_dark2_Rcw10.statevalues(:, A44cwindex)];
A44ccwrepRcw10 = [sboutput_rep_dark1_Rcw10.statevalues(:, A44ccwindex);
sboutput_rep_light_Rcw10.statevalues(:, A44ccwindex);
sboutput_rep_dark2_Rcw10.statevalues(:, A44ccwindex)];
yfig5crepRcw10 = (A44cwrepRcw10*ks_cw + A44ccwrepRcw10*ks_cc) / ...
max(A44cwrepRcw10*ks_cw + A44ccwrepRcw10*ks_cc);
tfig5crepRcw50 = [sboutput_rep_dark1_Rcw50.time(:)', sboutput_rep_light_Rcw50.time(:)', sboutput_rep_dark2_Rcw50.time(:)'];
A44cwrepRcw50 = [sboutput_rep_dark1_Rcw50.statevalues(:, A44cwindex);
sboutput_rep_light_Rcw50.statevalues(:, A44cwindex);
sboutput_rep_dark2_Rcw50.statevalues(:, A44cwindex)];
A44ccwrepRcw50 = [sboutput_rep_dark1_Rcw50.statevalues(:, A44ccwindex);
sboutput_rep_light_Rcw50.statevalues(:, A44ccwindex);
sboutput_rep_dark2_Rcw50.statevalues(:, A44ccwindex)];
yfig5crepRcw50 = (A44cwrepRcw50*ks_cw + A44ccwrepRcw50*ks_cc) / ...
max(A44cwrepRcw50*ks_cw + A44ccwrepRcw50*ks_cc);
A44cwindex = stateindexSB(sbmodattdark10, 'A_cw43');
A44ccwindex = stateindexSB(sbmodattdark10, 'A_ccw43');
ks_cw = SBparameters(sbmodattdark10, 'ks_cw');
ks_cc = SBparameters(sbmodattdark10, 'ks_cc');
tfig5cattRcw10 = [sboutput_att_dark1_Rcw10.time(:)', sboutput_att_light_Rcw10.time(:)', sboutput_att_dark2_Rcw10.time(:)'];
A44cwattRcw10 = [sboutput_att_dark1_Rcw10.statevalues(:, A44cwindex);
sboutput_att_light_Rcw10.statevalues(:, A44cwindex);
sboutput_att_dark2_Rcw10.statevalues(:, A44cwindex)];
A44ccwattRcw10 = [sboutput_att_dark1_Rcw10.statevalues(:, A44ccwindex);
sboutput_att_light_Rcw10.statevalues(:, A44ccwindex);
sboutput_att_dark2_Rcw10.statevalues(:, A44ccwindex)];
yfig5cattRcw10 = (A44cwattRcw10*ks_cw + A44ccwattRcw10*ks_cc) / ...
max(A44cwattRcw10*ks_cw + A44ccwattRcw10*ks_cc);
tfig5cattRcw50 = [sboutput_att_dark1_Rcw50.time(:)', sboutput_att_light_Rcw50.time(:)', sboutput_att_dark2_Rcw50.time(:)'];
A44cwattRcw50 = [sboutput_att_dark1_Rcw50.statevalues(:, A44cwindex);
sboutput_att_light_Rcw50.statevalues(:, A44cwindex);
sboutput_att_dark2_Rcw50.statevalues(:, A44cwindex)];
A44ccwattRcw50 = [sboutput_att_dark1_Rcw50.statevalues(:, A44ccwindex);
sboutput_att_light_Rcw50.statevalues(:, A44ccwindex);
sboutput_att_dark2_Rcw50.statevalues(:, A44ccwindex)];
yfig5cattRcw50 = (A44cwattRcw50*ks_cw + A44ccwattRcw50*ks_cc) / ...
max(A44cwattRcw50*ks_cw + A44ccwattRcw50*ks_cc);
figure
plot(tfig5crepRcw10, yfig5crepRcw10, 'y', 'linewidth', 2)
hold on
plot(tfig5crepRcw50, yfig5crepRcw50, 'k')
legend('R_{cw} increased 10%', 'R_{cw} increased 50%')
plot(sboutput_spont_Rcw10.time, yfig5cspontRcw10, 'y', 'linewidth', 2)
plot(sboutput_spont_Rcw50.time, yfig5cspontRcw50, 'k')
plot(tfig5cattRcw10, yfig5cattRcw10, 'y', 'linewidth', 2)
plot(tfig5cattRcw50, yfig5cattRcw50, 'k')
grid on
myaxis = axis; axis([0 60 0 1.2])
text(1, 1.1, 'repellent'); text(10, 1.1, 'spontaneous'); text(25, 1.1, 'attractant')
xlabel('time, s'); ylabe

248. R_ccw35toC_ccw35: R_ccw35 => C_ccw35
   rate = R_ccw35 * k10_cc * exp((-35) * R_cc)
   with k10_cc = 810000, R_cc = 0.6
249. R_cw36toC_cw36: R_cw36 => C_cw36
   rate = R_cw36 * k10_cw * exp((-36) * R_cw)
   with k10_cw = 810000, R_cw = 0.6
250. R_ccw36toC_ccw36: R_ccw36 => C_ccw36
   rate = R_ccw36 * k10_cc * exp((-36) * R_cc)
   with k10_cc = 810000, R_cc = 0.6
251. R_cw37toC_cw37: R_cw37 => C_cw37
   rate = R_cw37 * k10_cw * exp((-37) * R_cw)
   with k10_cw = 810000, R_cw = 0.6
252. R_ccw37toC_ccw37: R_ccw37 => C_ccw37
   rate = R_ccw37 * k10_cc * exp((-37) * R_cc)
   with k10_cc = 810000, R_cc = 0.6
253. R_cw38toC_cw38: R_cw38 => C_cw38
   rate = R_cw38 * k10_cw * exp((-38) * R_cw)
   with k10_cw = 810000, R_cw = 0.6
254. R_ccw38toC_ccw38: R_ccw38 => C_ccw38
   rate = R_ccw38 * k10_cc * exp((-38) * R_cc)
   with k10_cc = 810000, R_cc = 0.6
255. R_cw39toC_cw39: R_cw39 => C_cw39
   rate = R_cw39 * k10_cw * exp((-39) * R_cw)
   with k10_cw = 810000, R_cw = 0.6
256. R_ccw39toC_ccw39: R_ccw39 => C_ccw39
   rate = R_ccw39 * k10_cc * exp((-39) * R_cc)
   with k10_cc = 810000, R_cc = 0.6
257. R_cw40toC_cw40: R_cw40 => C_cw40
   rate = R_cw40 * k10_cw * exp((-40) * R_cw)
   with k10_cw = 810000, R_cw = 0.6
258. R_ccw40toC_ccw40: R_ccw40 => C_ccw40
   rate = R_ccw40 * k10_cc * exp((-40) * R_cc)
   with k10_cc = 810000, R_cc = 0.6
259. R_cw41toC_cw41: R_cw41 => C_cw41
   rate = R_cw41 * k10_cw * exp((-41) * R_cw)
   with k10_cw = 810000, R_cw = 0.6
260. R_ccw41toC_ccw41: R_ccw41 => C_ccw41
   rate = R_ccw41 * k10_cc * exp((-41) * R_cc)
   with k10_cc = 810000, R_cc = 0.6
261. R_cw42toC_cw42: R_cw42 => C_cw42
   rate = R_cw42 * k10_cw * exp((-42) * R_cw)
   with k10_cw = 810000, R_cw = 0.6
262. R_ccw42toC_ccw42: R_ccw42 => C_ccw42
   rate = R_ccw42 * k10_cc * exp((-42) * R_cc)
   with k10_cc = 810000, R_cc = 0.6
263. R_cw43toC_cw43: R_cw43 => C_cw43
   rate = R_cw43 * k10_cw * exp((-43) * R_cw)
   with k10_cw = 810000, R_cw = 0.6
264. R_ccw43toC_ccw43: R_ccw43 => C_ccw43
   rate = R_ccw43 * k10_cc * exp((-43) * R_cc)
   with k10_cc = 810000, R_cc = 0.6
265. R_cw44toC_cw44: R_cw44 => C_cw44
   rate = R_cw44 * k10_cw * exp((-44) * R_cw)
   with k10_cw = 810000, R_cw = 0.6
266. R_ccw44toC_ccw44: R_ccw44 => C_ccw44
   rate = R_ccw44 * k10_cc * exp((-44) * R_cc)
   with k10_cc = 810000, R_cc = 0.6
267. C_cw0ass: C_cw0 => C_cw1
   modifier: CheYP_cw (raises the rate)
   rate = CheYP_cw * C_cw0 * (44 - 0) * kassC_cw
   with kassC_cw = 0.1177
268. C_ccw0ass: C_ccw0 => C_ccw1
   modifier: CheYP_ccw (raises the rate)
   rate = CheYP_ccw * C_ccw0 * (44 - 0) * kassC_cc
   with kassC_cc = 0.1177
269. C_cw1ass: C_cw1 => C_cw2
   modifier: CheYP_cw (raises the rate)
   rate = CheYP_cw * C_cw1 * (44 - 1) * kassC_cw
   with kassC_cw = 0.1177
270. C_ccw1ass: C_ccw1 => C_ccw2
   modifier: CheYP_ccw (raises the rate)
   rate = CheYP_ccw * C_ccw1 * (44 - 1) * kassC_cc
   with kassC_cc = 0.1177
271. C_cw2ass: C_cw2 => C_cw3
   modifier: CheYP_cw (raises the rate)
   rate = CheYP_cw * C_cw2 * (44 - 2) * kassC_cw
   with kassC_cw = 0.1177
272. C_ccw2ass: C_ccw2 => C_ccw3
   modifier: CheYP_ccw (raises the rate)
   rate = CheYP_ccw * C_ccw2 * (44 - 2) * kassC_cc
   with kassC_cc = 0.1177
273. C_cw3ass: C_cw3 => C_cw4
   modifier: CheYP_cw (raises the rate)
   rate = CheYP_cw * C_cw3 * (44 - 3) * kassC_cw
   with kassC_cw = 0.1177
274. C_ccw3ass: C_ccw3 => C_ccw4
   modifier: CheYP_ccw (raises the rate)
   rate = CheYP_ccw * C_ccw3 * (44 - 3) * kassC_cc
   with kassC_cc = 0.1177
275. C_cw4ass: C_cw4 => C_cw5
   modifier: CheYP_cw (raises the rate)
   rate = CheYP_cw * C_cw4 * (44 - 4) * kassC_cw
   with kassC_cw = 0.1177
276. C_ccw4ass: C_ccw4 => C_ccw5
   modifier: CheYP_ccw (raises the rate)
   rate = CheYP_ccw * C_ccw4 * (44 - 4) * kassC_cc
   with kassC_cc = 0.1177
277. C_cw5ass: C_cw5 => C_cw6
   modifier: CheYP_cw (raises the rate)
   rate = CheYP_cw * C_cw5 * (44 - 5) * kassC_cw
   with kassC_cw = 0.1177
278. C_ccw5ass: C_ccw5 => C_ccw6
   modifier: CheYP_ccw (raises the rate)
   rate = CheYP_ccw * C_ccw5 * (44 - 5) * kassC_cc
   with kassC_cc = 0.1177
279. C_cw6ass: C_cw6 => C_cw7
   modifier: CheYP_cw (raises the rate)
   rate = CheYP_cw * C_cw6 * (44 - 6) * kassC_cw
   with kassC_cw = 0.1177
280. C_ccw6ass: C_ccw6 => C_ccw7
   modifier: CheYP_ccw (raises the rate)
   rate = CheYP_ccw * C_ccw6 * (44 - 6) * kassC_cc
   with kassC_cc = 0.1177
281. C_cw7ass: C_cw7 => C_cw8
   modifier: CheYP_cw (raises the rate)
   rate = CheYP_cw * C_cw7 * (44 - 7) * kassC_cw
   with kassC_cw = 0.1177
282. C_ccw7ass: C_ccw7 => C_ccw8
   modifier: CheYP_ccw (raises the rate)
   rate = CheYP_ccw * C_ccw7 * (44 - 7) * kassC_cc
   with kassC_cc = 0.1177
283. C_cw8ass: C_cw8 => C_cw9
   modifier: CheYP_cw (raises the rate)
   rate = CheYP_cw * C_cw8 * (44 - 8) * kassC_cw
   with kassC_cw = 0.1177
284. C_ccw8ass: C_ccw8 => C_ccw9
   modifier: CheYP_ccw (raises the rate)
   rate = CheYP_ccw * C_ccw8 * (44 - 8) * kassC_cc
   with kassC_cc = 0.1177
285. C_cw9ass: C_cw9 => C_cw10
   modifier: CheYP_cw (raises the rate)
   rate = CheYP_cw * C_cw9 * (44 - 9) * kassC_cw
   with kassC_cw = 0.1177
286. C_ccw9ass: C_ccw9 => C_ccw10
   modifier: CheYP_ccw (raises the rate)
   rate = CheYP_ccw * C_ccw9 * (44 - 9) * kassC_cc
   with kassC_cc = 0.1177
287. C_cw10ass: C_cw10 => C_cw11
   modifier: CheYP_cw (raises the rate)
   rate = CheYP_cw * C_cw10 * (44 - 10) * kassC_cw
   with kassC_cw = 0.1177
288. C_ccw10ass: C_ccw10 => C_ccw11
   modifier: CheYP_ccw (raises the rate)
   rate = CheYP_ccw * C_ccw10 * (44 - 10) * kassC_cc
   with kassC_cc = 0.1177
289. C_cw11ass: C_cw11 => C_cw12
   modifier: CheYP_cw (raises the rate)
   rate = CheYP_cw * C_cw11 * (44 - 11) * kassC_cw
   with kassC_cw = 0.1177
290. C_ccw11ass: C_ccw11 => C_ccw12
   modifier: CheYP_ccw (raises the rate)
   rate = CheYP_ccw * C_ccw11 * (44 - 11) * kassC_cc
   with kassC_cc = 0.1177
291. C_cw12ass: C_cw12 => C_cw13
   modifier: CheYP_cw (raises the rate)
   rate = CheYP_cw * C_cw12 * (44 - 12) * kassC_cw
   with kassC_cw = 0.1177
292. C_ccw12ass: C_ccw12 => C_ccw13
   modifier: CheYP_ccw (raises the rate)
   rate = CheYP_ccw * C_ccw12 * (44 - 12) * kassC_cc
   with kassC_cc = 0.1177
293. C_cw13ass: C_cw13 => C_cw14
   modifier: CheYP_cw (raises the rate)
   rate = CheYP_cw * C_cw13 * (44 - 13) * kassC_cw
   with kassC_cw = 0.1177
294. C_ccw13ass: C_ccw13 => C_ccw14
   modifier: CheYP_ccw (raises the rate)
   rate = CheYP_ccw * C_ccw13 * (44 - 13) * kassC_cc
   with kassC_cc = 0.1177
295. C_cw14ass: C_cw14 => C_cw15
   modifier: CheYP_cw (raises the rate)
   rate = CheYP_cw * C_cw14 * (44 - 14) * kassC_cw
   with kassC_cw = 0.1177
296. C_ccw14ass: C_ccw14 => C_ccw15
   modifier: CheYP_ccw (raises the rate)
   rate = CheYP_ccw * C_ccw14 * (44 - 14) * kassC_cc
   with kassC_cc = 0.1177
297. C_cw15ass: C_cw15 => C_cw16
   modifier: CheYP_cw (raises the rate)
   rate = CheYP_cw * C_cw15 * (44 - 15) * kassC_cw
   with kassC_cw = 0.1177
298. C_ccw15ass: C_ccw15 => C_ccw16
   modifier: CheYP_ccw (raises the rate)
   rate = CheYP_ccw * C_ccw15 * (44 - 15) * kassC_cc
   with kassC_cc = 0.1177
299. C_cw16ass: C_cw16 => C_cw17
   modifier: CheYP_cw (raises the rate)
   rate = CheYP_cw * C_cw16 * (44 - 16) * kassC_cw
   with kassC_cw = 0.1177
300. C_ccw16ass: C_ccw16 => C_ccw17
   modifier: CheYP_ccw (raises the rate)
   rate = CheYP_ccw * C_ccw16 * (44 - 16) * kassC_cc
   with kassC_cc = 0.1177
301. C_cw17ass: C_cw17 => C_cw18
   modifier: CheYP_cw (raises the rate)
   rate = CheYP_cw * C_cw17 * (44 - 17) * kassC_cw
   with kassC_cw = 0.1177
302. C_ccw17ass: C_ccw17 => C_ccw18
   modifier: CheYP_ccw (raises the rate)
   rate = CheYP_ccw * C_ccw17 * (44 - 17) * kassC_cc
   with kassC_cc = 0.1177
303. C_cw18ass: C_cw18 => C_cw19
   modifier: CheYP_cw (raises the rate)
   rate = CheYP_cw * C_cw18 * (44 - 18) * kassC_cw
   with kassC_cw = 0.1177
304. C_ccw18ass: C_ccw18 => C_ccw19
   modifier: CheYP_ccw (raises the rate)
   rate = CheYP_ccw * C_ccw18 * (44 - 18) * kassC_cc
   with kassC_cc = 0.1177
305. C_cw19ass: C_cw19 => C_cw20
   modifier: CheYP_cw (raises the rate)
   rate = CheYP_cw * C_cw19 * (44 - 19) * kassC_cw
   with kassC_cw = 0.1177
306. C_ccw19ass: C_ccw19 => C_ccw20
   modifier: CheYP_ccw (raises the rate)
   rate = CheYP_ccw * C_ccw19 * (44 - 19) * kassC_cc
   with kassC_cc = 0.1177
307. C_cw20ass: C_cw20 => C_cw21
   modifier: CheYP_cw (raises the rate)
   rate = CheYP_cw * C_cw20 * (44 - 20) * kassC_cw
   with kassC_cw = 0.1177
308. C_ccw20ass: C_ccw20 => C_ccw21
   modifier: CheYP_ccw (raises the rate)
   rate = CheYP_ccw * C_ccw20 * (44 - 20) * kassC_cc
   with kassC_cc = 0.1177
309. C_cw21ass: C_cw21 => C_cw22
   modifier: CheYP_cw (raises the rate)
   rate = CheYP_cw * C_cw21 * (44 - 21) * kassC_cw
   with kassC_cw = 0.1177
310. C_ccw21ass: C_ccw21 => C_ccw22
   modifier: CheYP_ccw (raises the rate)
   rate = CheYP_ccw * C_ccw21 * (44 - 21) * kassC_cc
   with kassC_cc = 0.1177
311. C_cw22ass: C_cw22 => C_cw23
   modifier: CheYP_cw (raises the rate)
   rate = CheYP_cw * C_cw22 * (44 - 22) * kassC_cw
   with kassC_cw = 0.1177
312. C_ccw22ass: C_ccw22 => C_ccw23
   modifier: CheYP_ccw (raises the rate)
   rate = CheYP_ccw * C_ccw22 * (44 - 22) * kassC_cc
   with kassC_cc = 0.1177
313. C_cw23ass: C_cw23 => C_cw24
   modifier: CheYP_cw (raises the rate)
   rate = CheYP_cw * C_cw23 * (44 - 23) * kassC_cw
   with kassC_cw = 0.1177
314. C_ccw23ass: C_ccw23 => C_ccw24
   modifier: CheYP_ccw (raises the rate)
   rate = CheYP_ccw * C_ccw23 * (44 - 23) * kassC_cc
   with kassC_cc = 0.1177
315. C_cw24ass: C_cw24 => C_cw25
   modifier: CheYP_cw (raises the rate)
   rate = CheYP_cw * C_cw24 * (44 - 24) * kassC_cw
   with kassC_cw = 0.1177
316. C_ccw24ass: C_ccw24 => C_ccw25
   modifier: CheYP_ccw (raises the rate)
   rate = CheYP_ccw * C_ccw24 * (44 - 24) * kassC_cc
   with kassC_cc = 0.1177
317. C_cw25ass: C_cw25 => C_cw26
   modifier: CheYP_cw (raises the rate)
   rate = CheYP_cw * C_cw25 * (44 - 25) * kassC_cw
   with kassC_cw = 0.1177
318. C_ccw25ass: C_ccw25 => C_ccw26
   modifier: CheYP_ccw (raises the rate)
   rate = CheYP_ccw * C_ccw25 * (44 - 25) * kassC_cc
   with kassC_cc = 0.1177
319. C_cw26ass: C_cw26 => C_cw27
   modifier: CheYP_cw (raises the rate)
   rate = CheYP_cw * C_cw26 * (44 - 26) * kassC_cw
   with kassC_cw = 0.1177
320. C_ccw26ass: C_ccw26 => C_ccw27
   modifier: CheYP_ccw (raises the rate)
   rate = CheYP_ccw * C_ccw26 * (44 - 26) * kassC_cc
   with kassC_cc = 0.1177
321. C_cw27ass: C_cw27 => C_cw28
   modifier: CheYP_cw (raises the rate)
   rate = CheYP_cw * C_cw27 * (44 - 27) * kassC_cw
   with kassC_cw = 0.1177
322. C_ccw27ass: C_ccw27 => C_ccw28
   modifier: CheYP_ccw (raises the rate)
   rate = CheYP_ccw * C_ccw27 * (44 - 27) * kassC_cc
   with kassC_cc = 0.1177
323. C_cw28ass: C_cw28 => C_cw29
   modifier: CheYP_cw (raises the rate)
   rate = CheYP_cw * C_cw28 * (44 - 28) * kassC_cw
   with kassC_cw = 0.1177
324. C_ccw28ass: C_ccw28 => C_ccw29
   modifier: CheYP_ccw (raises the rate)
   rate = CheYP_ccw * C_ccw28 * (44 - 28) * kassC_cc
   with kassC_cc = 0.1177
325. C_cw29ass: C_cw29 => C_cw30
   modifier: CheYP_cw (raises the rate)
   rate = CheYP_cw * C_cw29 * (44 - 29) * kassC_cw
   with kassC_cw = 0.1177
326. C_ccw29ass: C_ccw29 => C_ccw30
   modifier: CheYP_ccw (raises the rate)
   rate = CheYP_ccw * C_ccw29 * (44 - 29) * kassC_cc
   with kassC_cc = 0.1177
327. C_cw30ass: C_cw30 => C_cw31
   modifier: CheYP_cw (raises the rate)
   rate = CheYP_cw * C_cw30 * (44 - 30) * kassC_cw
   with kassC_cw = 0.1177
328. C_ccw30ass: C_ccw30 => C_ccw31
   modifier: CheYP_ccw (raises the rate)
   rate = CheYP_ccw * C_ccw30 * (44 - 30) * kassC_cc
   with kassC_cc = 0.1177
329. C_cw31ass: C_cw31 => C_cw32
   modifier: CheYP_cw (raises the rate)
   rate = CheYP_cw * C_cw31 * (44 - 31) * kassC_cw
   with kassC_cw = 0.1177
330. C_ccw31ass: C_ccw31 => C_ccw32
   modifier: CheYP_ccw (raises the rate)
   rate = CheYP_ccw * C_ccw31 * (44 - 31) * kassC_cc
   with kassC_cc = 0.1177
331. C_cw32ass: C_cw32 => C_cw33
   modifier: CheYP_cw (raises the rate)
   rate = CheYP_cw * C_cw32 * (44 - 32) * kassC_cw
   with kassC_cw = 0.1177
332. C_ccw32ass: C_ccw32 => C_ccw33
   modifier: CheYP_ccw (raises the rate)
   rate = CheYP_ccw * C_ccw32 * (44 - 32) * kassC_cc
   with kassC_cc = 0.1177
333. C_cw33ass: C_cw33 => C_cw34
   modifier: CheYP_cw (raises the rate)
   rate = CheYP_cw * C_cw33 * (44 - 33) * kassC_cw
   with kassC_cw = 0.1177
334. C_ccw33ass: C_ccw33 => C_ccw34
   modifier: CheYP_ccw (raises the rate)
   rate = CheYP_ccw * C_ccw33 * (44 - 33) * kassC_cc
   with kassC_cc = 0.1177
335. C_cw34ass: C_cw34 => C_cw35
   modifier: CheYP_cw (raises the rate)
   rate = CheYP_cw * C_cw34 * (44 - 34) * kassC_cw
   with kassC_cw = 0.1177
336. C_ccw34ass: C_ccw34 => C_ccw35
   modifier: CheYP_ccw (raises the rate)
   rate = CheYP_ccw * C_ccw34 * (44 - 34) * kassC_cc
   with kassC_cc = 0.1177
337. C_cw35ass: C_cw35 => C_cw36
   modifier: CheYP_cw (raises the rate)
   rate = CheYP_cw * C_cw35 * (44 - 35) * kassC_cw
   with kassC_cw = 0.1177
338. C_ccw35ass: C_ccw35 => C_ccw36
   modifier: CheYP_ccw (raises the rate)
   rate = CheYP_ccw * C_ccw35 * (44 - 35) * kassC_cc
   with kassC_cc = 0.1177
339. C_cw36ass: C_cw36 => C_cw37
   modifier: CheYP_cw (raises the rate)
   rate = CheYP_cw * C_cw36 * (44 - 36) * kassC_cw
   with kassC_cw = 0.1177
340. C_ccw36ass: C_ccw36 => C_ccw37
   modifier: CheYP_ccw (raises the rate)
   rate = CheYP_ccw * C_ccw36 * (44 - 36) * kassC_cc
   with kassC_cc = 0.1177
341. C_cw37ass: C_cw37 => C_cw38
   modifier: CheYP_cw (raises the rate)
   rate = CheYP_cw * C_cw37 * (44 - 37) * kassC_cw
   with kassC_cw = 0.1177
342. C_ccw37ass: C_ccw37 => C_ccw38
   modifier: CheYP_ccw (raises the rate)
   rate = CheYP_ccw * C_ccw37 * (44 - 37) * kassC_cc
   with kassC_cc = 0.1177
343. C_cw38ass: C_cw38 => C_cw39
   modifier: CheYP_cw (raises the rate)
   rate = CheYP_cw * C_cw38 * (44 - 38) * kassC_cw
   with kassC_cw = 0.1177
344. C_ccw38ass: C_ccw38 => C_ccw39
   modifier: CheYP_ccw (raises the rate)
   rate = CheYP_ccw * C_ccw38 * (44 - 38) * kassC_cc
   with kassC_cc = 0.1177
345. C_cw39ass: C_cw39 => C_cw40
   modifier: CheYP_cw (raises the rate)
   rate = CheYP_cw * C_cw39 * (44 - 39) * kassC_cw
   with kassC_cw = 0.1177
346. C_ccw39ass: C_ccw39 => C_ccw40
   modifier: CheYP_ccw (raises the rate)
   rate = CheYP_ccw * C_ccw39 * (44 - 39) * kassC_cc
   with kassC_cc = 0.1177
347. C_cw40ass: C_cw40 => C_cw41
   modifier: CheYP_cw (raises the rate)
   rate = CheYP_cw * C_cw40 * (44 - 40) * kassC_cw
   with kassC_cw = 0.1177
348. C_ccw40ass: C_ccw40 => C_ccw41
   modifier: CheYP_ccw (raises the rate)
   rate = CheYP_ccw * C_ccw40 * (44 - 40) * kassC_cc
   with kassC_cc = 0.1177
349. C_cw41ass: C_cw41 => C_cw42
   modifier: CheYP_cw (raises the rate)
   rate = CheYP_cw * C_cw41 * (44 - 41) * kassC_cw
   with kassC_cw = 0.1177
350. C_ccw41ass: C_ccw41 => C_ccw42
   modifier: CheYP_ccw (raises the rate)
   rate = CheYP_ccw * C_ccw41 * (44 - 41) * kassC_cc
   with kassC_cc = 0.1177
351. C_cw42ass: C_cw42 => C_cw43
   modifier: CheYP_cw (raises the rate)
   rate = CheYP_cw * C_cw42 * (44 - 42) * kassC_cw
   with kassC_cw = 0.1177
352. C_ccw42ass: C_ccw42 => C_ccw43
   modifier: CheYP_ccw (raises the rate)
   rate = CheYP_ccw * C_ccw42 * (44 - 42) * kassC_cc
   with kassC_cc = 0.1177
353. C_cw43ass: C_cw43 => C_cw44
   modifier: CheYP_cw (raises the rate)
   rate = CheYP_cw * C_cw43 * (44 - 43) * kassC_cw
   with kassC_cw = 0.1177
354. C_ccw43ass: C_ccw43 => C_ccw44
   modifier: CheYP_ccw (raises the rate)
   rate = CheYP_ccw * C_ccw43 * (44 - 43) * kassC_cc
   with kassC_cc = 0.1177
355. C_cw1diss: C_cw1 => C_cw0
   rate = C_cw1 * 1 * kdissC_cw
   with kdissC_cw = 0.03338
356. C_ccw1diss: C_ccw1 => C_ccw0
   rate = C_ccw1 * 1 * kdissC_cc
   with kdissC_cc = 0.03338
357. C_cw2diss: C_cw2 => C_cw1
   rate = C_cw2 * 2 * kdissC_cw
   with kdissC_cw = 0.03338
358. C_ccw2diss: C_ccw2 => C_ccw1
   rate = C_ccw2 * 2 * kdissC_cc
   with kdissC_cc = 0.03338
359. C_cw3diss: C_cw3 => C_cw2
   rate = C_cw3 * 3 * kdissC_cw
   with kdissC_cw = 0.03338
360. C_ccw3diss: C_ccw3 => C_ccw2
   rate = C_ccw3 * 3 * kdissC_cc
   with kdissC_cc = 0.03338
361. C_cw4diss: C_cw4 => C_cw3
   rate = C_cw4 * 4 * kdissC_cw
   with kdissC_cw = 0.03338
362. C_ccw4diss: C_ccw4 => C_ccw3
   rate = C_ccw4 * 4 * kdissC_cc
   with kdissC_cc = 0.03338
363. C_cw5diss: C_cw5 => C_cw4
   rate = C_cw5 * 5 * kdissC_cw
   with kdissC_cw = 0.03338
364. C_ccw5diss: C_ccw5 => C_ccw4
   rate = C_ccw5 * 5 * kdissC_cc
   with kdissC_cc = 0.03338
365. C_cw6diss: C_cw6 => C_cw5
   rate = C_cw6 * 6 * kdissC_cw
   with kdissC_cw = 0.03338
366. C_ccw6diss: C_ccw6 => C_ccw5
   rate = C_ccw6 * 6 * kdissC_cc
   with kdissC_cc = 0.03338
367. C_cw7diss: C_cw7 => C_cw6
   rate = C_cw7 * 7 * kdissC_cw
   with kdissC_cw = 0.03338
368. C_ccw7diss: C_ccw7 => C_ccw6
   rate = C_ccw7 * 7 * kdissC_cc
   with kdissC_cc = 0.03338
369. C_cw8diss: C_cw8 => C_cw7
   rate = C_cw8 * 8 * kdissC_cw
   with kdissC_cw = 0.03338
370. C_ccw8diss: C_ccw8 => C_ccw7
   rate = C_ccw8 * 8 * kdissC_cc
   with kdissC_cc = 0.03338
371. C_cw9diss: C_cw9 => C_cw8
   rate = C_cw9 * 9 * kdissC_cw
   with kdissC_cw = 0.03338
372. C_ccw9diss: C_ccw9 => C_ccw8
   rate = C_ccw9 * 9 * kdissC_cc
   with kdissC_cc = 0.03338
373. C_cw10diss: C_cw10 => C_cw9
   rate = C_cw10 * 10 * kdissC_cw
   with kdissC_cw = 0.03338
374. C_ccw10diss: C_ccw10 => C_ccw9
   rate = C_ccw10 * 10 * kdissC_cc
   with kdissC_cc = 0.03338
375. C_cw11diss: C_cw11 => C_cw10
   rate = C_cw11 * 11 * kdissC_cw
   with kdissC_cw = 0.03338
376. C_ccw11diss: C_ccw11 => C_ccw10
   rate = C_ccw11 * 11 * kdissC_cc
   with kdissC_cc = 0.03338
377. C_cw12diss: C_cw12 => C_cw11
   rate = C_cw12 * 12 * kdissC_cw
   with kdissC_cw = 0.03338
378. C_ccw12diss: C_ccw12 => C_ccw11
   rate = C_ccw12 * 12 * kdissC_cc
   with kdissC_cc = 0.03338
379. C_cw13diss: C_cw13 => C_cw12
   rate = C_cw13 * 13 * kdissC_cw
   with kdissC_cw = 0.03338
380. C_ccw13diss: C_ccw13 => C_ccw12
   rate = C_ccw13 * 13 * kdissC_cc
   with kdissC_cc = 0.03338
381. C_cw14diss: C_cw14 => C_cw13
   rate = C_cw14 * 14 * kdissC_cw
   with kdissC_cw = 0.03338
382. C_ccw14diss: C_ccw14 => C_ccw13
   rate = C_ccw14 * 14 * kdissC_cc
   with kdissC_cc = 0.03338
383. C_cw15diss: C_cw15 => C_cw14
   rate = C_cw15 * 15 * kdissC_cw
   with kdissC_cw = 0.03338
384. C_ccw15diss: C_ccw15 => C_ccw14
   rate = C_ccw15 * 15 * kdissC_cc
   with kdissC_cc = 0.03338
385. C_cw16diss: C_cw16 => C_cw15
   rate = C_cw16 * 16 * kdissC_cw
   with kdissC_cw = 0.03338
386. C_ccw16diss: C_ccw16 => C_ccw15
   rate = C_ccw16 * 16 * kdissC_cc
   with kdissC_cc = 0.03338
387. C_cw17diss: C_cw17 => C_cw16
   rate = C_cw17 * 17 * kdissC_cw
   with kdissC_cw = 0.03338
388. C_ccw17diss: C_ccw17 => C_ccw16
   rate = C_ccw17 * 17 * kdissC_cc
   with kdissC_cc = 0.03338
389. C_cw18diss: C_cw18 => C_cw17
   rate = C_cw18 * 18 * kdissC_cw
   with kdissC_cw = 0.03338
390. C_ccw18diss: C_ccw18 => C_ccw17
   rate = C_ccw18 * 18 * kdissC_cc
   with kdissC_cc = 0.03338
391. C_cw19diss: C_cw19 => C_cw18
   rate = C_cw19 * 19 * kdissC_cw
   with kdissC_cw = 0.03338
392. C_ccw19diss: C_ccw19 => C_ccw18
   rate = C_ccw19 * 19 * kdissC_cc
   with kdissC_cc = 0.03338
393. C_cw20diss: C_cw20 => C_cw19
   rate = C_cw20 * 20 * kdissC_cw
   with kdissC_cw = 0.03338